MNXR145568: reaction in the MetaNetX namespace

Reaction: (S)-malate + Menaquinone 6 = oxaloacetate + menaquinol-6
Not balanced or not checked.
Compounds:
- (S)-malate (MNXM1107192; chebi:15589), C4H4O5, charge -2, SMILES O=C([O-])C[C@H](O)C(=O)[O-]
- Menaquinone 6 (MNXM727390; biggM:mqn6)
- oxaloacetate (MNXM46; chebi:16452), C4H2O5, charge -2, SMILES O=C([O-])CC(=O)C(=O)[O-]
- menaquinol-6 (MNXM7517; chebi:84536), C41H58O2, charge 0, SMILES CC(C)=CCC/C(C)=C/CC/C(C)=C/CC/C(C)=C/CC/C(C)=C/CC/C(C)=C/CC1=C(C)C(O)=C2C=CC=CC2=C1O
EC numbers: 1.1.99.16 (Transferred entry: 1.1.5.4)

The same reaction in each source database:
- BiGG MDH4: Oxaloacetate + Menaquinol 6 = L-Malate + Menaquinone 6
